# Wine grape Drug Metabolism (SMP0128484)

Organism: Homo sapiens
Category: Metabolic

## Compounds and other labels in the diagram
Amino acids; Protein